RDH10
Organism: Homo sapiens
Identifier: Q8IZV5
Protein name: Retinol dehydrogenase 10

Regulation collected from pathway and interaction resources:
- FOXP3 (Forkhead box protein P3) regulates transcription of RDH10 [HTRIdb; PMID 20554955]
- hsa-let-7b-5p targets the mRNA of RDH10 [miRTarBase; PMID 18668040]
- hsa-miR-124-3p targets the mRNA of RDH10 [miRTarBase; PMID 17724173]

Intercellular roles and location: intracellular, transmembrane